A KEGG ortholog group

Pathways:
RNA polymerase (map03020)

Functional classification:
KEGG Orthology (KO) > Brite Hierarchies > Protein families: genetic information processing > Transcription machinery
KEGG Orthology (KO) > Brite Hierarchies > Protein families: genetic information processing > DNA repair and recombination proteins
Enzymes > 2. Transferases > 2.7  Transferring phosphorus-containing groups > 2.7.7  Nucleotidyltransferases > 2.7.7.6  DNA-directed RNA polymerase
Transcription machinery > Prokaryotic type > Bacterial type > RNA polymerase > Core subunits
DNA repair and recombination proteins > Prokaryotic type > SSBR (single strand breaks repair) > NER (nucleotide excision repair) > TCR (transcription coupled repair) factors > DNA-directed RNA polymerase complex (RNAP)
RNA polymerases [br01611.html] > RNA polymerases in prokaryotes and eukaryotes

The ortholog described above: DNA-directed RNA polymerase subunit alpha
KEGG ortholog K03040
Symbol: rpoA
EC: 2.7.7.6

Genes in model organisms:
Arabidopsis thaliana (thale cress): rpoA
Escherichia coli K-12 MG1655: rpoA
Bacillus subtilis subsp. subtilis 168: rpoA
Oryza sativa japonica (Japanese rice): rpoA
Mycobacterium tuberculosis H37Rv: rpoA
Pseudomonas aeruginosa PAO1: rpoA
Synechocystis sp. PCC 6803: rpoA

Cross-references:
COG: COG0202
GO: 0003899

References:
Igarashi K and Ishihama A. Bipartite functional map of the E. coli RNA polymerase alpha subunit: involvement of the C-terminal region in transcription activation by cAMP-CRP. Cell 65:1015-22 (1991) PMID:1646077
